(2E,6E)-farnesyl diphosphate lyase (cyclizing, (+)-alpha-santalene-forming)
KEGG reaction R10733

[Equation]
trans,trans-Farnesyl diphosphate <=> (+)-alpha-Santalene + Diphosphate

[Compounds]
* Diphosphate (C00013, H4P2O7)
* trans,trans-Farnesyl diphosphate (C00448, C15H28O7P2)
* (+)-alpha-Santalene (C19736, C15H24)

[Substrate-product pairs]
* trans,trans-Farnesyl diphosphate / (+)-alpha-Santalene (RC02578)

[Enzymes]
* alpha-santalene synthase (EC 4.2.3.82)

[Cross-references]
* RHEA: 31438
